MNXR114656: (25R)-26-hydroxycholest-4-en-3-one,reduced-[2Fe-2S]-ferredoxin:oxygen oxidoreductase [(25R)-26-oxocholest-4-en-3-one forming]

Reaction: 2 Reduced [2Fe-2S] ferredoxin + (25R)-3-oxocholest-4-en-26-ol + O2 = 2 Oxidized [2Fe-2S] ferredoxin + (25R)-3-oxocholest-4-en-26-al + 2 H2O
Not balanced or not checked.
Compounds:
- Reduced [2Fe-2S] ferredoxin (MNXM1096341; keggC:C22150)
- (25R)-3-oxocholest-4-en-26-ol (MNXM145954; chebi:83861), C27H44O2, charge 0, SMILES C[C@@H](CO)CCC[C@@H](C)[C@H]1CC[C@H]2[C@@H]3CCC4=CC(=O)CC[C@]4(C)[C@H]3CC[C@]12C
- O2 (MNXM735438; chebi:15379), O2, charge 0, SMILES O=O
- Oxidized [2Fe-2S] ferredoxin (MNXM1096342; keggC:C22151)
- (25R)-3-oxocholest-4-en-26-al (MNXM145953; chebi:83862), C27H42O2, charge 0, SMILES C[C@H](CCC[C@@H](C)C=O)[C@H]1CC[C@H]2[C@@H]3CCC4=CC(=O)CC[C@]4(C)[C@H]3CC[C@]12C
- H2O (WATER; mnx:WATER), H2O, charge 0, SMILES [H]O[H]
EC numbers: 1.14.15.28 (cholest-4-en-3-one 26-monooxygenase [(25R)-3-oxocholest-4-en-26-oate forming])

The same reaction in each source database:
- KEGG R11359 ((25R)-26-hydroxycholest-4-en-3-one,reduced-[2Fe-2S]-ferredoxin:oxygen oxidoreductase [(25R)-26-oxocholest-4-en-3-one forming]): (25R)-26-Hydroxycholest-4-en-3-one + 2 Reduced [2Fe-2S] ferredoxin + Oxygen <=> (25R)-26-Oxocholest-4-en-3-one + 2 Oxidized [2Fe-2S] ferredoxin + 2 H2O
